MNXR157269: Long-chain acyl-CoA synthetase (16:3(6Z,9Z,12Z))

Reaction: (6Z,9Z,12Z)-hexadecatrienoyl-CoA (C16:3) + diphosphate + AMP = (6Z,9Z,12Z)-hexadecatrienoate (C16:3) + ATP + CoA
Not balanced or not checked.
Compounds:
- (6Z,9Z,12Z)-hexadecatrienoyl-CoA (C16:3) (MNXM1093120; biggM:hd6912coa)
- diphosphate (MNXM11; chebi:33019), HO7P2, charge -3, SMILES [H]OP(=O)([O-])OP(=O)([O-])[O-]
- AMP (MNXM728294; chebi:456215), C10H12N5O7P, charge -2, SMILES NC1=NC=NC2=C1N=CN2[C@@H]1O[C@H](COP(=O)([O-])[O-])[C@@H](O)[C@H]1O
- (6Z,9Z,12Z)-hexadecatrienoate (C16:3) (MNXM1093122; biggM:hd6912ea)
- ATP (MNXM3; chebi:30616), C10H12N5O13P3, charge -4, SMILES NC1=NC=NC2=C1N=CN2[C@@H]1O[C@H](COP(=O)([O-])OP(=O)([O-])OP(=O)([O-])[O-])[C@@H](O)[C@H]1O
- CoA (MNXM727276; chebi:57287), C21H32N7O16P3S, charge -4, SMILES CC(C)(COP(=O)([O-])OP(=O)([O-])OC[C@H]1O[C@@H](N2C=NC3=C2N=CN=C3N)[C@H](O)[C@@H]1OP(=O)([O-])[O-])[C@@H](O)C(=O)NCCC(=O)NCCS

The same reaction in each source database:
- BiGG FACOAL_163_6Z9Z12Z_c (Long-chain acyl-CoA synthetase (16:3(6Z,9Z,12Z))): AMP C10H12N5O7P + Diphosphate + (6Z,9Z,12Z)-hexadecatrienoyl-CoA (C16:3) = ATP C10H12N5O13P3 + Coenzyme A + (6Z,9Z,12Z)-hexadecatrienoate (C16:3)
